Aedeskinin-III signaling to the paracellular pathway  in Malpighian tubules of the yellow-fever mosquito
Signaling to the apical membrane and to the paracellular pathway: changes  in the cytosolic proteome of Aedes Malpighian tubules. Klaus W. Beyenbach, et al. J Exp Biol. 2009 Feb 1;212(3):329-340. PMC2727076, Fig. 8

Hypothetical model of aedeskinin-III signaling to the paracellular pathway in Malpighian tubules of the yellow-fever mosquito. The paracellular protein complex consists of cytoplasmic elements such as the cytoskeleton, scaffolding and regulatory proteins, and integral membrane proteins reaching into the paracellular space. The proteins defining the paracellular barrier/permeability properties are unknown in insect epithelia. ADF, actin depolymerizing factor; GPCR, G-protein-coupled receptor; α,β,γ, subunits of G protein; GTP, guanosine triphosphate; PLC, phospholipase C; PIP2, phosphatidylinositol (4,5)-bisphosphate; DAG, diacylglycerol; PKC, protein kinase C; SERCA, sarcoplasmic and endoplasmic reticulum calcium ATPase.
